Fatty acid biosynthesis in Xenopus laevis (African clawed frog)

Class: Lipid metabolism

Member: Carbonyl reductase family member 4, gene cbr4, UniProt Q6NUE2, EC 1.-.-.-, 1.1.1.-
  Location: Mitochondrion matrix
  Function: The heterotetramer with HSD17B8 has NADH-dependent 3-ketoacyl-acyl carrier protein reductase activity, and thereby plays a role in mitochondrial fatty acid biosynthesis. Within the heterotetramer, HSD17B8 binds NADH; CBR4 binds NADPD. The homotetramer has NADPH-dependent quinone reductase activity. Both homotetramer and the heterotetramer have broad in vitro substrate specificity and can reduce 9,10-phenanthrenequinone, 1,4-benzoquinone and various other o-quinones and p-quinones.
  Evidence for the pathway: by similarity
Member: Very-long-chain (3R)-3-hydroxyacyl-CoA dehydratase, gene hacd4, UniProt Q6GNB5, EC 4.2.1.134
  a very-long-chain (3R)-3-hydroxyacyl-CoA => a very-long-chain (2E)-enoyl-CoA + H2O [RHEA:45812]
  (3R)-hydroxyhexadecanoyl-CoA => (2E)-hexadecenoyl-CoA + H2O [RHEA:39159]
  Location: Endoplasmic reticulum membrane; Multi-pass membrane protein
  Evidence for the pathway: by similarity
Member: Very-long-chain 3-oxoacyl-CoA reductase-A, gene hsd17b12-a, UniProt Q5XG41, EC 1.1.1.330, 1.1.1.62
  a very-long-chain (3R)-3-hydroxyacyl-CoA + NADP(+) = a very-long-chain 3-oxoacyl-CoA + NADPH + H(+) [RHEA:48680]
  17beta-estradiol + NAD(+) = estrone + NADH + H(+) [RHEA:24612]
  17beta-estradiol + NADP(+) = estrone + NADPH + H(+) [RHEA:24616]
  Location: Endoplasmic reticulum membrane; Multi-pass membrane protein
  Function: Catalyzes the second of the four reactions of the long-chain fatty acids elongation cycle. This endoplasmic reticulum-bound enzymatic process, allows the addition of two carbons to the chain of long- and very long-chain fatty acids/VLCFAs per cycle. This enzyme has a 3-ketoacyl-CoA reductase activity, reducing 3-ketoacyl-CoA to 3-hydroxyacyl-CoA, within each cycle of fatty acid elongation. Thereby, it may participate in the production of VLCFAs of different chain lengths that are involved in multiple biological processes as precursors of membrane lipids and lipid mediators. May also catalyze the transformation of estrone (E1) into estradiol (E2) and play a role in estrogen formation.
  Evidence for the pathway: by similarity
Member: Very-long-chain 3-oxoacyl-CoA reductase-B, gene hsd17b12-b, UniProt Q8AVY8, EC 1.1.1.330, 1.1.1.62
  a very-long-chain (3R)-3-hydroxyacyl-CoA + NADP(+) = a very-long-chain 3-oxoacyl-CoA + NADPH + H(+) [RHEA:48680]
  17beta-estradiol + NAD(+) = estrone + NADH + H(+) [RHEA:24612]
  17beta-estradiol + NADP(+) = estrone + NADPH + H(+) [RHEA:24616]
  Location: Endoplasmic reticulum membrane; Multi-pass membrane protein
  Function: Catalyzes the second of the four reactions of the long-chain fatty acids elongation cycle. This endoplasmic reticulum-bound enzymatic process, allows the addition of two carbons to the chain of long- and very long-chain fatty acids/VLCFAs per cycle. This enzyme has a 3-ketoacyl-CoA reductase activity, reducing 3-ketoacyl-CoA to 3-hydroxyacyl-CoA, within each cycle of fatty acid elongation. Thereby, it may participate in the production of VLCFAs of different chain lengths that are involved in multiple biological processes as precursors of membrane lipids and lipid mediators. May also catalyze the transformation of estrone (E1) into estradiol (E2) and play a role in estrogen formation.
  Evidence for the pathway: by similarity
